Pathway: protein pupylation
Organism: Gordonia bronchialis (strain ATCC 25592 / DSM 43247 / BCRC 13721 / JCM 3198 / KCTC 3076 / NBRC 16047 / NCTC 10667) (Rhodococcus bronchialis)

Class: Protein modification

Member: Pup--protein ligase, gene pafA (Gbro_2465), UniProt D0LDT3, EC 6.3.1.19
  ATP + [prokaryotic ubiquitin-like protein]-L-glutamate + [protein]-L-lysine = ADP + phosphate + N(6)-([prokaryotic ubiquitin-like protein]-gamma-L-glutamyl)-[protein]-L-lysine.
  Function: Catalyzes the covalent attachment of the prokaryotic ubiquitin-like protein modifier Pup to the proteasomal substrate proteins, thereby targeting them for proteasomal degradation. This tagging system is termed pupylation. The ligation reaction involves the side-chain carboxylate of the C-terminal glutamate of Pup and the side-chain amino group of a substrate lysine.
  Evidence for the pathway: by sequence model
